RHEA:24809: dihydroxy-acid dehydratase (part 3 of 3)

Enzyme classification: EC 4.2.1.9, dihydroxy-acid dehydratase
Equation: (2R)-2,3-dihydroxy-3-methylbutanoate = 3-methyl-2-oxobutanoate + H2O
Left side:
- (2R)-2,3-dihydroxy-3-methylbutanoate [(R)-2,3-dihydroxy-3-methylbutanoate]: CHEBI:49072; formula C5H9O4, charge -1; SMILES CC(C)(O)[C@@H](O)C(=O)[O-]
Right side:
- 3-methyl-2-oxobutanoate: CHEBI:11851; formula C5H7O3, charge -1; SMILES CC(C)C(=O)C(=O)[O-]
- H2O [water]: CHEBI:15377; formula H2O, charge 0; SMILES O
Reaction SMILES (left to right): CC(C)(O)[C@@H](O)C(=O)[O-]>>CC(C)C(=O)C(=O)[O-].[H]O[H]
Status: approved, chemically balanced.
Gene Ontology function: GO:0004160 dihydroxy-acid dehydratase activity
Cross-references: EcoCyc DIHYDROXYISOVALDEHYDRAT-RXN; MetaCyc DIHYDROXYISOVALDEHYDRAT-RXN; KEGG R04441
Specific form of: 2,3-dihydroxy-3-methylbutanoate = 3-methyl-2-oxobutanoate + H2O (RHEA:20936)

- Pseudomonas putida (strain W619): ilvD, Dihydroxy-acid dehydratase (B1J2M0; physiological direction left-to-right; by sequence model)
- Pseudomonas savastanoi pv. phaseolicola (strain 1448A / Race 6) (Pseudomonas syringae pv. phaseolicola (strain 1448A / Race 6)): ilvD, Dihydroxy-acid dehydratase (Q48PA6; physiological direction left-to-right; by sequence model)
- Pseudomonas syringae pv. syringae (strain B728a): ilvD, Dihydroxy-acid dehydratase (Q4ZZ83; physiological direction left-to-right; by sequence model)
- Pseudomonas syringae pv. tomato (strain ATCC BAA-871 / DC3000): ilvD, Dihydroxy-acid dehydratase (Q87V83; physiological direction left-to-right; by sequence model)
- Psychrobacter arcticus (strain DSM 17307 / VKM B-2377 / 273-4): ilvD, Dihydroxy-acid dehydratase (Q4FS54; physiological direction left-to-right; by sequence model)
- Psychromonas ingrahamii (strain DSM 17664 / CCUG 51855 / 37): ilvD, Dihydroxy-acid dehydratase (A1SRU7; physiological direction left-to-right; by sequence model)
- Pyrobaculum aerophilum (strain ATCC 51768 / DSM 7523 / JCM 9630 / CIP 104966 / NBRC 100827 / IM2): ilvD, Dihydroxy-acid dehydratase (Q8ZYU6; physiological direction left-to-right; by sequence model)
- Pyrobaculum arsenaticum (strain DSM 13514 / JCM 11321 / PZ6): ilvD, Dihydroxy-acid dehydratase (A4WN46; physiological direction left-to-right; by sequence model)
- Pyrobaculum calidifontis (strain DSM 21063 / JCM 11548 / VA1): ilvD, Dihydroxy-acid dehydratase (A3MUK8; physiological direction left-to-right; by sequence model)
- Pyrobaculum islandicum (strain DSM 4184 / JCM 9189 / GEO3): ilvD, Dihydroxy-acid dehydratase (A1RSI5; physiological direction left-to-right; by sequence model)
- Pyrobaculum neutrophilum (strain DSM 2338 / JCM 9278 / NBRC 100436 / V24Sta) (Thermoproteus neutrophilus): ilvD, Dihydroxy-acid dehydratase (B1YBN8; physiological direction left-to-right; by sequence model)
- Pyrococcus abyssi (strain GE5 / Orsay): ilvD, Dihydroxy-acid dehydratase (Q9UZ03; physiological direction left-to-right; by sequence model)
- Pyrococcus furiosus (strain ATCC 43587 / DSM 3638 / JCM 8422 / Vc1): ilvD, Dihydroxy-acid dehydratase (Q8U297; physiological direction left-to-right; by sequence model)
- Ralstonia nicotianae (strain ATCC BAA-1114 / GMI1000) (Ralstonia solanacearum): ilvD, Dihydroxy-acid dehydratase (Q8XWR1; physiological direction left-to-right; by sequence model)
- Renibacterium salmoninarum (strain ATCC 33209 / DSM 20767 / JCM 11484 / NBRC 15589 / NCIMB 2235): ilvD, Dihydroxy-acid dehydratase (A9WP05; physiological direction left-to-right; by sequence model)
- Rhizobium etli (strain ATCC 51251 / DSM 11541 / JCM 21823 / NBRC 15573 / CFN 42): ilvD, Dihydroxy-acid dehydratase (Q2K9I7; physiological direction left-to-right; by sequence model)
- Rhizobium etli (strain CIAT 652): ilvD, Dihydroxy-acid dehydratase (B3PWV1; physiological direction left-to-right; by sequence model)
- Rhizobium johnstonii (strain DSM 114642 / LMG 32736 / 3841) (Rhizobium leguminosarum bv. viciae): ilvD, Dihydroxy-acid dehydratase (Q1MIB2; physiological direction left-to-right; by sequence model)
- Rhizobium leguminosarum bv. trifolii (strain WSM2304): ilvD, Dihydroxy-acid dehydratase (B5ZZ62; physiological direction left-to-right; by sequence model)
- Rhizobium meliloti (strain 1021) (Ensifer meliloti) (Sinorhizobium meliloti): ilvD, Dihydroxy-acid dehydratase (Q92M28; physiological direction left-to-right; by sequence model)
- Rhizobium rhizogenes (strain K84 / ATCC BAA-868) (Agrobacterium radiobacter): ilvD, Dihydroxy-acid dehydratase (B9JDW2; physiological direction left-to-right; by sequence model)
- Rhodobacter capsulatus (Rhodopseudomonas capsulata): ilvD, Dihydroxy-acid dehydratase (P31874; physiological direction left-to-right; by similarity)
- Rhodopirellula baltica (strain DSM 10527 / NCIMB 13988 / SH1): ilvD, Dihydroxy-acid dehydratase (Q7UJ69; physiological direction left-to-right; by sequence model)
- Rhodopseudomonas palustris (strain ATCC BAA-98 / CGA009): ilvD, Dihydroxy-acid dehydratase (Q6N9S5; physiological direction left-to-right; by sequence model)
- Rhodopseudomonas palustris (strain BisA53): ilvD, Dihydroxy-acid dehydratase (Q07IE7; physiological direction left-to-right; by sequence model)
- Rhodopseudomonas palustris (strain HaA2): ilvD, Dihydroxy-acid dehydratase (Q2ISQ1; physiological direction left-to-right; by sequence model)
- Rhodopseudomonas palustris (strain TIE-1): ilvD, Dihydroxy-acid dehydratase (B3Q6A0; physiological direction left-to-right; by sequence model)
- Rhodospirillum rubrum (strain ATCC 11170 / ATH 1.1.1 / DSM 467 / LMG 4362 / NCIMB 8255 / S1): ilvD, Dihydroxy-acid dehydratase (Q2RTF9; physiological direction left-to-right; by sequence model)
- Rippkaea orientalis (strain PCC 8801 / RF-1) (Cyanothece sp. (strain PCC 8801)): ilvD, Dihydroxy-acid dehydratase (B7JXB4; physiological direction left-to-right; by sequence model)
- Roseiflexus castenholzii (strain DSM 13941 / HLO8): ilvD, Dihydroxy-acid dehydratase (A7NNA3; physiological direction left-to-right; by sequence model)
- Roseiflexus sp. (strain RS-1): ilvD, Dihydroxy-acid dehydratase (A5UY13; physiological direction left-to-right; by sequence model)
- Ruegeria pomeroyi (strain ATCC 700808 / DSM 15171 / DSS-3) (Silicibacter pomeroyi): ilvD, Dihydroxy-acid dehydratase (Q5LN98; physiological direction left-to-right; by sequence model)
- Ruegeria sp. (strain TM1040) (Silicibacter sp.): ilvD, Dihydroxy-acid dehydratase (Q1GDP8; physiological direction left-to-right; by sequence model)
- Ruminiclostridium cellulolyticum (strain ATCC 35319 / DSM 5812 / JCM 6584 / H10) (Clostridium cellulolyticum): ilvD, Dihydroxy-acid dehydratase (B8I5A9; physiological direction left-to-right; by sequence model)
- Ruthia magnifica subsp. Calyptogena magnifica: ilvD, Dihydroxy-acid dehydratase (A1AWH6; physiological direction left-to-right; by sequence model)
- Saccharolobus islandicus (strain L.S.2.15 / Lassen #1) (Sulfolobus islandicus): ilvD, Dihydroxy-acid dehydratase (C3MKM4; physiological direction left-to-right; by sequence model)
- Saccharolobus islandicus (strain M.14.25 / Kamchatka #1) (Sulfolobus islandicus): ilvD, Dihydroxy-acid dehydratase (C3MS47; physiological direction left-to-right; by sequence model)
- Saccharolobus islandicus (strain M.16.27) (Sulfolobus islandicus): ilvD, Dihydroxy-acid dehydratase (C3N1G8; physiological direction left-to-right; by sequence model)
- Saccharolobus islandicus (strain M.16.4 / Kamchatka #3) (Sulfolobus islandicus): ilvD, Dihydroxy-acid dehydratase (C4KKJ8; physiological direction left-to-right; by sequence model)
- Saccharolobus islandicus (strain Y.G.57.14 / Yellowstone #1) (Sulfolobus islandicus): ilvD, Dihydroxy-acid dehydratase (C3N9R7; physiological direction left-to-right; by sequence model)
- Saccharolobus islandicus (strain Y.N.15.51 / Yellowstone #2) (Sulfolobus islandicus): ilvD, Dihydroxy-acid dehydratase (C3NLR8; physiological direction left-to-right; by sequence model)
- Saccharolobus solfataricus (strain ATCC 35092 / DSM 1617 / JCM 11322 / P2) (Sulfolobus solfataricus): ilvD, Dihydroxy-acid dehydratase (Q97UB2; physiological direction left-to-right; by sequence model)
- Saccharophagus degradans (strain 2-40 / ATCC 43961 / DSM 17024): ilvD, Dihydroxy-acid dehydratase (Q21NV7; physiological direction left-to-right; by sequence model)
- Salinispora arenicola (strain CNS-205): ilvD, Dihydroxy-acid dehydratase (A8M5F5; physiological direction left-to-right; by sequence model)
- Salmonella agona (strain SL483): ilvD, Dihydroxy-acid dehydratase (B5EZ28; physiological direction left-to-right; by sequence model)
- Salmonella choleraesuis (strain SC-B67): ilvD, Dihydroxy-acid dehydratase (Q57HU7; physiological direction left-to-right; by sequence model)
- Salmonella dublin (strain CT_02021853): ilvD, Dihydroxy-acid dehydratase (B5FN65; physiological direction left-to-right; by sequence model)
- Salmonella enteritidis PT4 (strain P125109): ilvD, Dihydroxy-acid dehydratase (B5QVG2; physiological direction left-to-right; by sequence model)
- Salmonella gallinarum (strain 287/91 / NCTC 13346): ilvD, Dihydroxy-acid dehydratase (B5RFT3; physiological direction left-to-right; by sequence model)
- Salmonella heidelberg (strain SL476): ilvD, Dihydroxy-acid dehydratase (B4TB04; physiological direction left-to-right; by sequence model)
- Salmonella newport (strain SL254): ilvD, Dihydroxy-acid dehydratase (B4SZ17; physiological direction left-to-right; by sequence model)
- Salmonella paratyphi A (strain AKU_12601): ilvD, Dihydroxy-acid dehydratase (B5BIR7; physiological direction left-to-right; by sequence model)
- Salmonella paratyphi A (strain ATCC 9150 / SARB42): ilvD, Dihydroxy-acid dehydratase (Q5PK00; physiological direction left-to-right; by sequence model)
- Salmonella paratyphi B (strain ATCC BAA-1250 / SPB7): ilvD, Dihydroxy-acid dehydratase (A9MXE2; physiological direction left-to-right; by sequence model)
- Salmonella paratyphi C (strain RKS4594): ilvD, Dihydroxy-acid dehydratase (C0Q2U8; physiological direction left-to-right; by sequence model)
- Salmonella schwarzengrund (strain CVM19633): ilvD, Dihydroxy-acid dehydratase (B4TNS1; physiological direction left-to-right; by sequence model)
- Salmonella typhi: ilvD, Dihydroxy-acid dehydratase (Q8Z377; physiological direction left-to-right; by sequence model)
- Salmonella typhimurium (strain LT2 / SGSC1412 / ATCC 700720): ilvD, Dihydroxy-acid dehydratase (P40810; physiological direction left-to-right; by sequence model)
- Schizosaccharomyces pombe (strain 972 / ATCC 24843) (Fission yeast): SPAC17G8.06c, Dihydroxy-acid dehydratase, mitochondrial (Q10318; physiological direction left-to-right; by similarity)
- Serratia proteamaculans (strain 568): ilvD, Dihydroxy-acid dehydratase (A8GL60; physiological direction left-to-right; by sequence model)
- Shewanella amazonensis (strain ATCC BAA-1098 / SB2B): ilvD, Dihydroxy-acid dehydratase (A1SAS5; physiological direction left-to-right; by sequence model)
- Shewanella baltica (strain OS155 / ATCC BAA-1091): ilvD, Dihydroxy-acid dehydratase (A3D9T2; physiological direction left-to-right; by sequence model)
- Shewanella baltica (strain OS185): ilvD, Dihydroxy-acid dehydratase (A6WTI9; physiological direction left-to-right; by sequence model)
- Shewanella baltica (strain OS195): ilvD, Dihydroxy-acid dehydratase (A9L621; physiological direction left-to-right; by sequence model)
- Shewanella baltica (strain OS223): ilvD, Dihydroxy-acid dehydratase (B8E8A9; physiological direction left-to-right; by sequence model)
- Shewanella denitrificans (strain OS217 / ATCC BAA-1090 / DSM 15013): ilvD, Dihydroxy-acid dehydratase (Q12IN9; physiological direction left-to-right; by sequence model)
- Shewanella frigidimarina (strain NCIMB 400): ilvD, Dihydroxy-acid dehydratase (Q088M9; physiological direction left-to-right; by sequence model)
- Shewanella halifaxensis (strain HAW-EB4): ilvD, Dihydroxy-acid dehydratase (B0TJR3; physiological direction left-to-right; by sequence model)
- Shewanella loihica (strain ATCC BAA-1088 / PV-4): ilvD, Dihydroxy-acid dehydratase (A3Q9L6; physiological direction left-to-right; by sequence model)
- Shewanella oneidensis (strain ATCC 700550 / JCM 31522 / CIP 106686 / LMG 19005 / NCIMB 14063 / MR-1): ilvD, Dihydroxy-acid dehydratase (Q8E9D9; physiological direction left-to-right; by sequence model)
- Shewanella pealeana (strain ATCC 700345 / ANG-SQ1): ilvD, Dihydroxy-acid dehydratase (A8GZD9; physiological direction left-to-right; by sequence model)
- Shewanella piezotolerans (strain WP3 / JCM 13877): ilvD, Dihydroxy-acid dehydratase (B8CHS0; physiological direction left-to-right; by sequence model)
- Shewanella putrefaciens (strain CN-32 / ATCC BAA-453): ilvD, Dihydroxy-acid dehydratase (A4YBI7; physiological direction left-to-right; by sequence model)
- Shewanella sediminis (strain HAW-EB3): ilvD, Dihydroxy-acid dehydratase (A8G0Z3; physiological direction left-to-right; by sequence model)
- Shewanella sp. (strain ANA-3): ilvD, Dihydroxy-acid dehydratase (A0KS32; physiological direction left-to-right; by sequence model)
- Shewanella sp. (strain MR-4): ilvD, Dihydroxy-acid dehydratase (Q0HNC3; physiological direction left-to-right; by sequence model)
- Shewanella sp. (strain MR-7): ilvD, Dihydroxy-acid dehydratase (Q0HQG3; physiological direction left-to-right; by sequence model)
- Shewanella sp. (strain W3-18-1): ilvD, Dihydroxy-acid dehydratase (A1RPG2; physiological direction left-to-right; by sequence model)
- Shewanella woodyi (strain ATCC 51908 / MS32): ilvD, Dihydroxy-acid dehydratase (B1KQ88; physiological direction left-to-right; by sequence model)
- Shigella boydii serotype 18 (strain CDC 3083-94 / BS512): ilvD, Dihydroxy-acid dehydratase (B2TU20; physiological direction left-to-right; by sequence model)
- Shigella boydii serotype 4 (strain Sb227): ilvD, Dihydroxy-acid dehydratase (Q31UL3; physiological direction left-to-right; by sequence model)
- Shigella dysenteriae serotype 1 (strain Sd197): ilvD, Dihydroxy-acid dehydratase (Q329V0; physiological direction left-to-right; by sequence model)
- Shigella flexneri: ilvD, Dihydroxy-acid dehydratase (Q83PI6; physiological direction left-to-right; by sequence model)
- Shigella flexneri serotype 5b (strain 8401): ilvD, Dihydroxy-acid dehydratase (Q0SYW3; physiological direction left-to-right; by sequence model)
- Shigella sonnei (strain Ss046): ilvD, Dihydroxy-acid dehydratase (Q3YVJ3; physiological direction left-to-right; by sequence model)
- Shouchella clausii (strain KSM-K16) (Alkalihalobacillus clausii): ilvD, Dihydroxy-acid dehydratase (Q5WEM9; physiological direction left-to-right; by sequence model)
- Sinorhizobium fredii (strain NBRC 101917 / NGR234): ilvD, Dihydroxy-acid dehydratase (C3MIR3; physiological direction left-to-right; by sequence model)
- Sinorhizobium medicae (strain WSM419) (Ensifer medicae): ilvD, Dihydroxy-acid dehydratase (A6UD23; physiological direction left-to-right; by sequence model)
- Sodalis glossinidius (strain morsitans): ilvD, Dihydroxy-acid dehydratase (Q2NQA6; physiological direction left-to-right; by sequence model)
- Solidesulfovibrio magneticus (strain ATCC 700980 / DSM 13731 / RS-1) (Desulfovibrio magneticus): ilvD, Dihydroxy-acid dehydratase (C4XT34; physiological direction left-to-right; by sequence model)
- Sphingopyxis alaskensis (strain DSM 13593 / LMG 18877 / RB2256) (Sphingomonas alaskensis): ilvD, Dihydroxy-acid dehydratase (Q1GTW7; physiological direction left-to-right; by sequence model)
- Staphylococcus aureus (strain COL): ilvD, Dihydroxy-acid dehydratase (Q5HEE8; physiological direction left-to-right; by sequence model)
- Staphylococcus aureus (strain JH1): ilvD, Dihydroxy-acid dehydratase (A6U3D8; physiological direction left-to-right; by sequence model)
- Staphylococcus aureus (strain JH9): ilvD, Dihydroxy-acid dehydratase (A5IUJ9; physiological direction left-to-right; by sequence model)
- Staphylococcus aureus (strain MRSA252): ilvD, Dihydroxy-acid dehydratase (Q6GF19; physiological direction left-to-right; by sequence model)
- Staphylococcus aureus (strain MSSA476): ilvD, Dihydroxy-acid dehydratase (Q6G7Q4; physiological direction left-to-right; by sequence model)
- Staphylococcus aureus (strain MW2): ilvD, Dihydroxy-acid dehydratase (P65158; physiological direction left-to-right; by sequence model)
- Staphylococcus aureus (strain Mu3 / ATCC 700698): ilvD, Dihydroxy-acid dehydratase (A7X4M5; physiological direction left-to-right; by sequence model)
- Staphylococcus aureus (strain Mu50 / ATCC 700699): ilvD, Dihydroxy-acid dehydratase (P65156; physiological direction left-to-right; by sequence model)
- Staphylococcus aureus (strain N315): ilvD, Dihydroxy-acid dehydratase (P65157; physiological direction left-to-right; by sequence model)
- Staphylococcus aureus (strain NCTC 8325 / PS 47): ilvD, Dihydroxy-acid dehydratase (Q2FWK7; physiological direction left-to-right; by sequence model)
- Staphylococcus aureus (strain Newman): ilvD, Dihydroxy-acid dehydratase (A6QIQ0; physiological direction left-to-right; by sequence model)
- Staphylococcus aureus (strain USA300 / TCH1516): ilvD, Dihydroxy-acid dehydratase (A8Z4V6; physiological direction left-to-right; by sequence model)
- Staphylococcus aureus (strain USA300): ilvD, Dihydroxy-acid dehydratase (Q2FF71; physiological direction left-to-right; by sequence model)
- Staphylococcus aureus (strain bovine RF122 / ET3-1): ilvD, Dihydroxy-acid dehydratase (Q2YUF6; physiological direction left-to-right; by sequence model)
- Staphylococcus carnosus (strain TM300): ilvD, Dihydroxy-acid dehydratase (B9DMJ2; physiological direction left-to-right; by sequence model)
- Staphylococcus epidermidis (strain ATCC 12228 / FDA PCI 1200): ilvD, Dihydroxy-acid dehydratase (Q8CNL6; physiological direction left-to-right; by sequence model)
- Staphylococcus epidermidis (strain ATCC 35984 / DSM 28319 / BCRC 17069 / CCUG 31568 / BM 3577 / RP62A): ilvD, Dihydroxy-acid dehydratase (Q5HMG3; physiological direction left-to-right; by sequence model)
- Staphylococcus haemolyticus (strain JCSC1435): ilvD, Dihydroxy-acid dehydratase (Q4L7T6; physiological direction left-to-right; by sequence model)
- Staphylococcus saprophyticus subsp. saprophyticus (strain ATCC 15305 / DSM 20229 / NCIMB 8711 / NCTC 7292 / S-41): ilvD2, Dihydroxy-acid dehydratase 2 (Q49UX2; physiological direction left-to-right; by sequence model); ilvD1, Dihydroxy-acid dehydratase 1 (Q49Z08; physiological direction left-to-right; by sequence model)
- Stenotrophomonas maltophilia (strain K279a): ilvD, Dihydroxy-acid dehydratase (B2FMH4; physiological direction left-to-right; by sequence model)
- Stenotrophomonas maltophilia (strain R551-3): ilvD, Dihydroxy-acid dehydratase (B4SMU1; physiological direction left-to-right; by sequence model)
- Streptococcus mutans serotype c (strain ATCC 700610 / UA159): ilvD, Dihydroxy-acid dehydratase (Q8DRT7; physiological direction left-to-right; by sequence model)
- Streptococcus pneumoniae (strain 70585): ilvD, Dihydroxy-acid dehydratase (C1CAX1; physiological direction left-to-right; by sequence model)
- Streptococcus pneumoniae (strain ATCC 700669 / Spain 23F-1): ilvD, Dihydroxy-acid dehydratase (B8ZPQ2; physiological direction left-to-right; by sequence model)
- Streptococcus pneumoniae (strain ATCC BAA-255 / R6): ilvD, Dihydroxy-acid dehydratase (P65160; physiological direction left-to-right; by sequence model)
- Streptococcus pneumoniae (strain CGSP14): ilvD, Dihydroxy-acid dehydratase (B2IN52; physiological direction left-to-right; by sequence model)
- Streptococcus pneumoniae (strain Hungary19A-6): ilvD, Dihydroxy-acid dehydratase (B1I9U2; physiological direction left-to-right; by sequence model)
- Streptococcus pneumoniae (strain JJA): ilvD, Dihydroxy-acid dehydratase (C1CH59; physiological direction left-to-right; by sequence model)
- Streptococcus pneumoniae (strain P1031): ilvD, Dihydroxy-acid dehydratase (C1CNA5; physiological direction left-to-right; by sequence model)
- Streptococcus pneumoniae (strain Taiwan19F-14): ilvD, Dihydroxy-acid dehydratase (C1CU32; physiological direction left-to-right; by sequence model)
- Streptococcus pneumoniae serotype 19F (strain G54): ilvD, Dihydroxy-acid dehydratase (B5E3D3; physiological direction left-to-right; by sequence model)
- Streptococcus pneumoniae serotype 2 (strain D39 / NCTC 7466): ilvD, Dihydroxy-acid dehydratase (Q04I44; physiological direction left-to-right; by sequence model)
- Streptococcus pneumoniae serotype 4 (strain ATCC BAA-334 / TIGR4): ilvD, Dihydroxy-acid dehydratase (P65159; physiological direction left-to-right; by sequence model)
- Streptococcus sanguinis (strain SK36): ilvD, Dihydroxy-acid dehydratase (A3CR42; physiological direction left-to-right; by sequence model)
- Streptococcus suis (strain 05ZYH33): ilvD, Dihydroxy-acid dehydratase (A4VXL9; physiological direction left-to-right; by sequence model)
- Streptococcus suis (strain 98HAH33): ilvD, Dihydroxy-acid dehydratase (A4W3W3; physiological direction left-to-right; by sequence model)
- Streptococcus thermophilus (strain ATCC BAA-250 / LMG 18311): ilvD, Dihydroxy-acid dehydratase (Q5M334; physiological direction left-to-right; by sequence model)
- Streptococcus thermophilus (strain CNRZ 1066): ilvD, Dihydroxy-acid dehydratase (Q5LYH1; physiological direction left-to-right; by sequence model)
- Streptomyces avermitilis (strain ATCC 31267 / DSM 46492 / JCM 5070 / NBRC 14893 / NCIMB 12804 / NRRL 8165 / MA-4680): ilvD, Dihydroxy-acid dehydratase (Q82E99; physiological direction left-to-right; by sequence model)
- Streptomyces coelicolor (strain ATCC BAA-471 / A3(2) / M145): ilvD, Dihydroxy-acid dehydratase (O69198; physiological direction left-to-right; by sequence model)
- Streptomyces griseus subsp. griseus (strain JCM 4626 / CBS 651.72 / NBRC 13350 / KCC S-0626 / ISP 5235): ilvD, Dihydroxy-acid dehydratase (B1VSL0; physiological direction left-to-right; by sequence model)
- Stutzerimonas stutzeri (strain A1501) (Pseudomonas stutzeri): ilvD, Dihydroxy-acid dehydratase (A4VRN4; physiological direction left-to-right; by sequence model)
- Sulfolobus acidocaldarius (strain ATCC 33909 / DSM 639 / JCM 8929 / NBRC 15157 / NCIMB 11770): ilvD, Dihydroxy-acid dehydratase (Q4J860; physiological direction left-to-right; by sequence model)
- Sulfurihydrogenibium sp. (strain YO3AOP1): ilvD, Dihydroxy-acid dehydratase (B2VAB3; physiological direction left-to-right; by sequence model)
- Sulfurimonas denitrificans (strain ATCC 33889 / DSM 1251) (Thiomicrospira denitrificans (strain ATCC 33889 / DSM 1251)): ilvD, Dihydroxy-acid dehydratase (Q30UI5; physiological direction left-to-right; by sequence model)
- Sulfurisphaera tokodaii (strain DSM 16993 / JCM 10545 / NBRC 100140 / 7) (Sulfolobus tokodaii): ilvD, Dihydroxy-acid dehydratase (Q96YK0; physiological direction left-to-right; by sequence model)
- Sulfurovum sp. (strain NBC37-1): ilvD, Dihydroxy-acid dehydratase (A6QD02; physiological direction left-to-right; by sequence model)
- Symbiobacterium thermophilum (strain DSM 24528 / JCM 14929 / IAM 14863 / T): ilvD, Dihydroxy-acid dehydratase (Q67KX6; physiological direction left-to-right; by sequence model)
- Synechococcus elongatus (strain ATCC 33912 / PCC 7942 / FACHB-805) (Anacystis nidulans R2): ilvD, Dihydroxy-acid dehydratase (Q31QL1; physiological direction left-to-right; by sequence model)
- Synechococcus sp. (strain ATCC 27144 / PCC 6301 / SAUG 1402/1) (Anacystis nidulans): ilvD, Dihydroxy-acid dehydratase (Q5N3N2; physiological direction left-to-right; by sequence model)
- Synechococcus sp. (strain CC9605): ilvD, Dihydroxy-acid dehydratase (Q3AK67; physiological direction left-to-right; by sequence model)
- Synechococcus sp. (strain CC9902): ilvD, Dihydroxy-acid dehydratase (Q3AXL0; physiological direction left-to-right; by sequence model)
- Synechococcus sp. (strain JA-2-3B'a(2-13)) (Cyanobacteria bacterium Yellowstone B-Prime): ilvD, Dihydroxy-acid dehydratase (Q2JK60; physiological direction left-to-right; by sequence model)
- Synechococcus sp. (strain JA-3-3Ab) (Cyanobacteria bacterium Yellowstone A-Prime): ilvD, Dihydroxy-acid dehydratase (Q2JTX6; physiological direction left-to-right; by sequence model)
- Synechococcus sp. (strain RCC307): ilvD, Dihydroxy-acid dehydratase (A5GTE2; physiological direction left-to-right; by sequence model)
- Synechocystis sp. (strain ATCC 27184 / PCC 6803 / Kazusa): ilvD, Dihydroxy-acid dehydratase (P74689; physiological direction left-to-right; by sequence model)
- Syntrophobacter fumaroxidans (strain DSM 10017 / MPOB): ilvD, Dihydroxy-acid dehydratase (A0LF54; physiological direction left-to-right; by sequence model)
- Syntrophotalea carbinolica (strain DSM 2380 / NBRC 103641 / GraBd1) (Pelobacter carbinolicus): ilvD, Dihydroxy-acid dehydratase (Q3A3A5; physiological direction left-to-right; by sequence model)
- Syntrophus aciditrophicus (strain SB): ilvD, Dihydroxy-acid dehydratase (Q2LXP6; physiological direction left-to-right; by sequence model)
- Teredinibacter turnerae (strain ATCC 39867 / T7901): ilvD, Dihydroxy-acid dehydratase (C5BMB1; physiological direction left-to-right; by sequence model)
- Thermobifida fusca (strain YX): ilvD, Dihydroxy-acid dehydratase (Q47MS7; physiological direction left-to-right; by sequence model)
- Thermodesulfovibrio yellowstonii (strain ATCC 51303 / DSM 11347 / YP87): ilvD, Dihydroxy-acid dehydratase (B5YKD5; physiological direction left-to-right; by sequence model)
- Thermosynechococcus vestitus (strain NIES-2133 / IAM M-273 / BP-1): ilvD, Dihydroxy-acid dehydratase (Q8DK13; physiological direction left-to-right; by sequence model)
- Thermotoga maritima (strain ATCC 43589 / DSM 3109 / JCM 10099 / NBRC 100826 / MSB8): ilvD, Dihydroxy-acid dehydratase (Q9WZ21; physiological direction left-to-right; by sequence model)
- Thermotoga petrophila (strain ATCC BAA-488 / DSM 13995 / JCM 10881 / RKU-1): ilvD, Dihydroxy-acid dehydratase (A5IJM4; physiological direction left-to-right; by sequence model)
- Thermotoga sp. (strain RQ2): ilvD, Dihydroxy-acid dehydratase (B1L8U4; physiological direction left-to-right; by sequence model)
- Thermus thermophilus (strain ATCC 27634 / DSM 579 / HB8): ilvD, Dihydroxy-acid dehydratase (Q5SIY0; physiological direction left-to-right; by sequence model)
- Thermus thermophilus (strain ATCC BAA-163 / DSM 7039 / HB27): ilvD, Dihydroxy-acid dehydratase (Q72JA8; physiological direction left-to-right; by sequence model)
- Tolumonas auensis (strain DSM 9187 / NBRC 110442 / TA 4): ilvD, Dihydroxy-acid dehydratase (C4LDS1; physiological direction left-to-right; by sequence model)
- Tremblaya princeps: ilvD, Dihydroxy-acid dehydratase (Q8KTS9; physiological direction left-to-right; by sequence model)
- Trichlorobacter lovleyi (strain ATCC BAA-1151 / DSM 17278 / SZ) (Geobacter lovleyi): ilvD, Dihydroxy-acid dehydratase (B3E5X8; physiological direction left-to-right; by sequence model)
- Trichodesmium erythraeum (strain IMS101): ilvD, Dihydroxy-acid dehydratase (Q11AD1; physiological direction left-to-right; by sequence model)
- Tropheryma whipplei (strain TW08/27) (Whipple's bacillus): ilvD, Dihydroxy-acid dehydratase (Q83HI6; physiological direction left-to-right; by sequence model)
- Tropheryma whipplei (strain Twist) (Whipple's bacillus): ilvD, Dihydroxy-acid dehydratase (Q83GP9; physiological direction left-to-right; by sequence model)
- Verminephrobacter eiseniae (strain EF01-2): ilvD, Dihydroxy-acid dehydratase (A1WMU5; physiological direction left-to-right; by sequence model)
- Vesicomyosocius okutanii subsp. Calyptogena okutanii (strain HA): ilvD, Dihydroxy-acid dehydratase (A5CWQ3; physiological direction left-to-right; by sequence model)
- Vibrio atlanticus (strain LGP32) (Vibrio splendidus (strain Mel32)): ilvD, Dihydroxy-acid dehydratase (B7VMZ0; physiological direction left-to-right; by sequence model)
- Vibrio cholerae serotype O1 (strain ATCC 39315 / El Tor Inaba N16961): ilvD, Dihydroxy-acid dehydratase (Q9KVW0; physiological direction left-to-right; by sequence model)
- Vibrio cholerae serotype O1 (strain ATCC 39541 / Classical Ogawa 395 / O395): ilvD, Dihydroxy-acid dehydratase (A5F497; physiological direction left-to-right; by sequence model)
- Vibrio cholerae serotype O1 (strain M66-2): ilvD, Dihydroxy-acid dehydratase (C3LPA1; physiological direction left-to-right; by sequence model)
- Vibrio parahaemolyticus serotype O3:K6 (strain RIMD 2210633): ilvD, Dihydroxy-acid dehydratase (Q87KB6; physiological direction left-to-right; by sequence model)
- Vibrio vulnificus (strain CMCP6): ilvD, Dihydroxy-acid dehydratase (Q8DDG1; physiological direction left-to-right; by sequence model)
- Vibrio vulnificus (strain YJ016): ilvD, Dihydroxy-acid dehydratase (Q7MGI8; physiological direction left-to-right; by sequence model)
- Wolinella succinogenes (strain ATCC 29543 / DSM 1740 / CCUG 13145 / JCM 31913 / LMG 7466 / NCTC 11488 / FDC 602W) (Vibrio succinogenes): ilvD, Dihydroxy-acid dehydratase (Q7MAN4; physiological direction left-to-right; by sequence model)
- Xanthobacter versatilis: ilvD, Dihydroxy-acid dehydratase (A7IBD6; physiological direction left-to-right; by sequence model)
- Xanthomonas campestris pv. campestris (strain 8004): ilvD, Dihydroxy-acid dehydratase (Q4UZT2; physiological direction left-to-right; by sequence model)
- Xanthomonas campestris pv. campestris (strain ATCC 33913 / DSM 3586 / NCPPB 528 / LMG 568 / P 25): ilvD, Dihydroxy-acid dehydratase (Q8PDJ3; physiological direction left-to-right; by sequence model)
- Xanthomonas campestris pv. campestris (strain B100): ilvD, Dihydroxy-acid dehydratase (B0RMB4; physiological direction left-to-right; by sequence model)
- Xanthomonas citri pv. citri (strain 306): ilvD, Dihydroxy-acid dehydratase (Q8PQI0; physiological direction left-to-right; by sequence model)
- Xanthomonas euvesicatoria pv. vesicatoria (strain 85-10) (Xanthomonas campestris pv. vesicatoria): ilvD, Dihydroxy-acid dehydratase (Q3BYS5; physiological direction left-to-right; by sequence model)
- Xanthomonas oryzae pv. oryzae (strain KACC10331 / KXO85): ilvD, Dihydroxy-acid dehydratase (Q5GUY8; physiological direction left-to-right; by sequence model)
- Xanthomonas oryzae pv. oryzae (strain MAFF 311018): ilvD, Dihydroxy-acid dehydratase (Q2NY76; physiological direction left-to-right; by sequence model)
- Xanthomonas oryzae pv. oryzae (strain PXO99A): ilvD, Dihydroxy-acid dehydratase (B2SK80; physiological direction left-to-right; by sequence model)
- Xylella fastidiosa (strain 9a5c): ilvD, Dihydroxy-acid dehydratase (Q9PH47; physiological direction left-to-right; by sequence model)
- Xylella fastidiosa (strain M12): ilvD, Dihydroxy-acid dehydratase (B0U281; physiological direction left-to-right; by sequence model)
- Xylella fastidiosa (strain M23): ilvD, Dihydroxy-acid dehydratase (B2I699; physiological direction left-to-right; by sequence model)
- Xylella fastidiosa (strain Temecula1 / ATCC 700964): ilvD, Dihydroxy-acid dehydratase (Q87F63; physiological direction left-to-right; by sequence model)
- Yersinia enterocolitica serotype O:8 / biotype 1B (strain NCTC 13174 / 8081): ilvD, Dihydroxy-acid dehydratase (A1JI53; physiological direction left-to-right; by sequence model)
- Yersinia pestis: ilvD, Dihydroxy-acid dehydratase (Q8ZAB3; physiological direction left-to-right; by sequence model)
- Yersinia pestis (strain Pestoides F): ilvD, Dihydroxy-acid dehydratase (A4TRE8; physiological direction left-to-right; by sequence model)
- Yersinia pestis bv. Antiqua (strain Angola): ilvD, Dihydroxy-acid dehydratase (A9R8F3; physiological direction left-to-right; by sequence model)
- Yersinia pestis bv. Antiqua (strain Antiqua): ilvD, Dihydroxy-acid dehydratase (Q1CBS9; physiological direction left-to-right; by sequence model)
- Yersinia pestis bv. Antiqua (strain Nepal516): ilvD, Dihydroxy-acid dehydratase (Q1CNM8; physiological direction left-to-right; by sequence model)
- Yersinia pseudotuberculosis serotype I (strain IP32953): ilvD, Dihydroxy-acid dehydratase (Q66G45; physiological direction left-to-right; by sequence model)
- Yersinia pseudotuberculosis serotype IB (strain PB1/+): ilvD, Dihydroxy-acid dehydratase (B2JZH0; physiological direction left-to-right; by sequence model)
- Yersinia pseudotuberculosis serotype O:1b (strain IP 31758): ilvD, Dihydroxy-acid dehydratase (A7FD26; physiological direction left-to-right; by sequence model)
- Yersinia pseudotuberculosis serotype O:3 (strain YPIII): ilvD, Dihydroxy-acid dehydratase (B1JQ32; physiological direction left-to-right; by sequence model)
- Zymomonas mobilis subsp. mobilis (strain ATCC 31821 / ZM4 / CP4): ilvD, Dihydroxy-acid dehydratase (Q5NLJ4; physiological direction left-to-right; by sequence model)

Literature: PMID:13962154, PMID:31315931, PMID:3314584, PMID:13727223
